Lactate metabolism and lactylation in cells
Protein Lactylation in Liver Disease: A Comprehensive Review. Sipu Wang, et al. Expert Rev Mol Med. 2026;28(NA). PMC13148429, F1

Lactate metabolism and lactylation in cells. Within the cytoplasm, lactate enters cells via MCTs and is generated through both glycolysis and glutaminolysis. Intracellular lactate metabolism proceeds through two distinct pathways. In one pathway, lactate is oxidised to pyruvate, which subsequently enters the mitochondria and is metabolised via the TCA cycle. Alternatively, lactate can be converted to lactoyl-CoA, which then participates in the lactylation of both histones and non-histone proteins. MCT: Monocarboxylate transporter; LDHA: lactate dehydrogenase A; LDHB: lactate dehydrogenase B; PDH: pyruvate dehydrogenase; GLUD: glutamate dehydrogenase; GOT: glutamateoxaloacetate transaminase; GPT: glutamate-pyruvate transaminase; GLS: glutaminase; AACS: acetoacetyl-CoA synthetase; ACSS2: acetyl-CoA synthetase 2; HDAC: histone deacetylases; LGSH: lactoylglutathione

Candidate Homo sapiens genes, from OCR of the figure and alias matching: GLO1, LDHA, LDHB, GPT, AACS, ACSS2, GLS
